Automatic matches of the figure's words to Homo sapiens gene names (unchecked): LDLR, ABCB4, ABCB11, ABCG5

Caption: Proposed model for a critical role of ERα in E2-induced cholesterol gallstones. In the liver, E2 activation of ERα interferes with the negative feedback regulation (as shown by the dashed line) of cholesterol synthesis by stimulating Srebp-2, with the resulting up-regulation of the SREBP-2-responsive genes for cholesterol synthesis. In addition, ERα increases expression of Abcg5/g8 and Ldlr in the liver through the transcriptional regulation. As a result, hepatic cholesterol secretion is significantly increased, thus leading to supersaturation of bile. In the gallbladder, ERα activated by E2 impairs gallbladder emptying function through the Cck-1r pathway, inducing bile stasis and accumulation of mucin gel in the gallbladder lumen. All of these changes promote cholesterol crystallization and solid cholesterol crystal growth and agglomeration into microlithiasis and stones. Of special note is that the deletion of the Erα gene reduces susceptibility to E2-induced cholesterol cholelithiasis in female mice.
Paper: The deletion of the estrogen receptor α gene reduces susceptibility to estrogen-induced cholesterol cholelithiasis in female mice. Ornella de Bari, et al. Biochim Biophys Acta. ;1852(10 0 0):2161-2169. PMC4701041, F7
Pathway figure: Proposed model for a critical role of ERA in E2-induced cholesterol gallstones
